D-alanine biosynthesis in Sodalis glossinidius (strain morsitans)

Class: Amino-acid biosynthesis

Sub-pathway: D-alanine from L-alanine
Step 1 of 1: Alanine racemase, gene alr (SG1342), UniProt Q2NTA8, EC 5.1.1.1
  L-alanine = D-alanine [RHEA:20249]
  Cofactors: pyridoxal 5'-phosphate
  Evidence for the pathway: by sequence model
